Phospholipid metabolism in Staphylococcus aureus (strain N315)

Class: Lipid metabolism

Member: Phosphate acyltransferase, gene plsX (SA1072), UniProt P65739, EC 2.3.1.274
  a fatty acyl-[ACP] + phosphate = an acyl phosphate + holo-[ACP] [RHEA:42292]
  Location: Cytoplasm
  Function: Catalyzes the reversible formation of acyl-phosphate (acyl-PO(4)) from acyl-[acyl-carrier-protein] (acyl-ACP). This enzyme utilizes acyl-ACP as fatty acyl donor, but not acyl-CoA.
  Evidence for the pathway: by sequence model
Member: Glycerol-3-phosphate acyltransferase, gene plsY (SA1187), UniProt P67164, EC 2.3.1.275
  an acyl phosphate + sn-glycerol 3-phosphate = a 1-acyl-sn-glycero-3-phosphate + phosphate [RHEA:34075]
  Location: Cell membrane; Multi-pass membrane protein
  Evidence for the pathway: by sequence model
